A KEGG ortholog group

Functional classification
- KEGG Orthology (KO) > Not Included in Pathway or Brite > Unclassified: signaling and cellular processes > Transport

This ortholog is outer membrane factor, OMF family.
KEGG ortholog K03287
Symbol: TC.OMF

Cross-references
- COG: COG1538
- TC: 1.B.17
